Organism: Drosophila erecta (Fruit fly)

Sub-pathway: protein N(6)-(lipoyl)lysine from octanoyl-[acyl-carrier-protein]
Step 2 of 2: Lipoyl synthase, mitochondrial, gene Las, UniProt B3NIL9, EC 2.8.1.8
  [[Fe-S] cluster scaffold protein carrying a second [4Fe-4S](2+) cluster] + N(6)-octanoyl-L-lysyl-[protein] + 2 oxidized [2Fe-2S]-[ferredoxin] + 2 S-adenosyl-L-methionine + 4 H(+) = [[Fe-S] cluster scaffold protein] + N(6)-[(R)-dihydrolipoyl]-L-lysyl-[protein] + 4 Fe(3+) + 2 hydrogen sulfide + 2 5'-deoxyadenosine + 2 L-methionine + 2 reduced [2Fe-2S]-[ferredoxin] [RHEA:16585]
  Cofactors: [4Fe-4S] cluster
  Location: Mitochondrion
  Evidence for the pathway: by sequence model

Pathway: protein lipoylation via endogenous pathway (protein modification) in Drosophila erecta (Fruit fly).
